PRMT1: innate immunity interactions
Curated in InnateDB. Organism: Homo sapiens.

- CDK2 physically associates with PRMT1 (physical association). coimmunoprecipitation, embryonic stem cell line, PMID 21319273